BCL9: innate immunity interactions
Curated in InnateDB. Organism: Homo sapiens.

- CTNNB1 physically interacts with BCL9 (physical interaction). gst pull down, PMID 17052462; isothermal titration calorimetry, PMID 17052462; two hybrid, PMID 15294866
- Complex of 3 interactors (physical association). x-ray crystallography, PMID 17052462